Streptozocin (part 25 of 25)
Rattus norvegicus, Comparative Toxicogenomics Database, MeSH D013311

- Streptozocin results in increased triglyceride biosynthetic process, in Plasma (PMID 26690102, 26721197, 30817903)
- Streptozocin results in increased triglyceride biosynthetic process, in Liver (PMID 26071184, 28757134, 29223569)
- Warfarin inhibits the reaction [[Dietary Fats co-treated with Streptozocin] results in increased triglyceride biosynthetic process], in Serum (PMID 27488359)
- corilagin inhibits the reaction [Streptozocin results in decreased triglyceride homeostasis], in Serum (PMID 30582900)
- corilagin inhibits the reaction [[Streptozocin results in decreased triglyceride homeostasis] which results in increased abundance of Triglycerides], in Serum (PMID 30582900)
- [Dietary Fats co-treated with Streptozocin co-treated with Carbamazepine] results in decreased triglyceride homeostasis, in Blood (PMID 35786680)
- [[Dietary Fats co-treated with Streptozocin co-treated with Carbamazepine] results in decreased triglyceride homeostasis] which results in decreased abundance of Triglycerides, in Blood (PMID 35786680)
- esculetin inhibits the reaction [[Streptozocin co-treated with Dietary Fats] results in decreased triglyceride homeostasis], in Plasma (PMID 28946194)
- esculetin inhibits the reaction [[[Streptozocin co-treated with Dietary Fats] results in decreased triglyceride homeostasis] which results in increased abundance of Triglycerides], in Plasma (PMID 28946194)
- Glyburide inhibits the reaction [Streptozocin results in decreased triglyceride homeostasis], in Serum (PMID 30582900)
- Glyburide inhibits the reaction [[Streptozocin results in decreased triglyceride homeostasis] which results in increased abundance of Triglycerides], in Serum (PMID 30582900)
- [Propolis co-treated with Streptozocin co-treated with Chlorpyrifos] results in decreased triglyceride homeostasis, in Plasma (PMID 31400774)
- [[Propolis co-treated with Streptozocin co-treated with Chlorpyrifos] results in decreased triglyceride homeostasis] which results in increased abundance of Triglycerides, in Plasma (PMID 31400774)
- [Propolis co-treated with Streptozocin] results in decreased triglyceride homeostasis, in Plasma (PMID 31400774)
- [[Propolis co-treated with Streptozocin] results in decreased triglyceride homeostasis] which results in increased abundance of Triglycerides, in Plasma (PMID 31400774)
- Propolis inhibits the reaction [[Streptozocin co-treated with Chlorpyrifos] results in decreased triglyceride homeostasis], in Plasma (PMID 31400774)
- Propolis inhibits the reaction [[[Streptozocin co-treated with Chlorpyrifos] results in decreased triglyceride homeostasis] which results in increased abundance of Triglycerides], in Plasma (PMID 31400774)
- [Streptozocin co-treated with Chlorpyrifos] results in decreased triglyceride homeostasis, in Plasma (PMID 31400774)
- [[Streptozocin co-treated with Chlorpyrifos] results in decreased triglyceride homeostasis] which results in increased abundance of Triglycerides, in Plasma (PMID 31400774)
- [Streptozocin co-treated with Dietary Fats] results in decreased triglyceride homeostasis, in Plasma (PMID 28946194)
- [[Streptozocin co-treated with Dietary Fats] results in decreased triglyceride homeostasis] which results in increased abundance of Triglycerides, in Plasma (PMID 28946194)
- Streptozocin results in decreased triglyceride homeostasis, in Serum (PMID 30582900)
- Streptozocin results in decreased triglyceride homeostasis, in Plasma (PMID 31400774)
- [Streptozocin results in decreased triglyceride homeostasis] which results in increased abundance of Triglycerides, in Serum (PMID 30582900)
- [Streptozocin results in decreased triglyceride homeostasis] which results in increased abundance of Triglycerides, in Plasma (PMID 31400774)
- 7-hydroxycoumarin inhibits the reaction [[Streptozocin affects triglyceride metabolic process] which results in increased abundance of Triglycerides], in Serum (PMID 36650709)
- Acetates inhibits the reaction [[[Streptozocin co-treated with Fructose] affects triglyceride metabolic process] which results in increased abundance of Triglycerides], in Plasma (PMID 34656705)
- Acetates inhibits the reaction [[[Streptozocin co-treated with Fructose] affects triglyceride metabolic process] which results in increased abundance of Triglycerides], in Hypothalamus (PMID 34656705)
- Acetates inhibits the reaction [[[Streptozocin co-treated with Fructose] affects triglyceride metabolic process] which results in increased abundance of Triglycerides], in Pituitary Gland (PMID 34656705)
- Acetates inhibits the reaction [[[Streptozocin co-treated with Fructose] affects triglyceride metabolic process] which results in increased abundance of Triglycerides], in Ovary (PMID 34656705)
- bisacurone inhibits the reaction [[[Dietary Sugars co-treated with Dietary Fats co-treated with Streptozocin] affects triglyceride metabolic process] which results in increased abundance of Triglycerides], in Plasma (PMID 36510688)
- crocin inhibits the reaction [[[Streptozocin co-treated with Dietary Fats] affects triglyceride metabolic process] which results in increased abundance of Triglycerides], in Blood (PMID 33021114)
- crocin promotes the reaction [Quercetin inhibits the reaction [[[Streptozocin co-treated with Dietary Fats] affects triglyceride metabolic process] which results in increased abundance of Triglycerides]], in Blood (PMID 33021114)
- [Dietary Fats co-treated with Streptozocin] affects triglyceride metabolic process, in Serum (PMID 36169646)
- [[Dietary Fats co-treated with Streptozocin] affects triglyceride metabolic process] which results in increased abundance of Triglycerides, in Serum (PMID 36169646)
- [Dietary Sugars co-treated with Dietary Fats co-treated with Streptozocin] affects triglyceride metabolic process, in Plasma (PMID 36510688)
- [[Dietary Sugars co-treated with Dietary Fats co-treated with Streptozocin] affects triglyceride metabolic process] which results in increased abundance of Triglycerides, in Plasma (PMID 36510688)
- Dimethyl Fumarate inhibits the reaction [[[Streptozocin co-treated with Dietary Fats] affects triglyceride metabolic process] which results in increased abundance of Triglycerides], in Plasma (PMID 36999408)
- Dimethyl Fumarate inhibits the reaction [[[Streptozocin co-treated with Dietary Fats] affects triglyceride metabolic process] which results in increased abundance of Triglycerides], in Liver (PMID 36999408)
- Diosgenin inhibits the reaction [[Streptozocin affects triglyceride metabolic process] which results in increased abundance of Triglycerides], in Plasma (PMID 35305976)
- Diosgenin inhibits the reaction [[Streptozocin affects triglyceride metabolic process] which results in increased abundance of Triglycerides], in Aorta (PMID 35305976)
- diphenyldiselenide inhibits the reaction [[Streptozocin affects triglyceride metabolic process] which results in increased abundance of Triglycerides], in Serum (PMID 33639173)
- diphenyldiselenide inhibits the reaction [[Streptozocin affects triglyceride metabolic process] which results in increased abundance of Triglycerides], in Kidney (PMID 33639173)
- eupafolin inhibits the reaction [[[Streptozocin co-treated with Niacinamide] affects triglyceride metabolic process] which results in increased abundance of Triglycerides], in Serum (PMID 37566541)
- [Glyburide co-treated with Dimethyl Fumarate] inhibits the reaction [[[Streptozocin co-treated with Dietary Fats] affects triglyceride metabolic process] which results in increased abundance of Triglycerides], in Plasma (PMID 36999408)
- [Glyburide co-treated with Dimethyl Fumarate] inhibits the reaction [[[Streptozocin co-treated with Dietary Fats] affects triglyceride metabolic process] which results in increased abundance of Triglycerides], in Liver (PMID 36999408)
- Glyburide inhibits the reaction [[[Dietary Sugars co-treated with Dietary Fats co-treated with Streptozocin] affects triglyceride metabolic process] which results in increased abundance of Triglycerides], in Plasma (PMID 36510688)
- Glyburide inhibits the reaction [[[Streptozocin co-treated with Dietary Fats] affects triglyceride metabolic process] which results in increased abundance of Triglycerides], in Plasma (PMID 36999408)
- Glyburide inhibits the reaction [[[Streptozocin co-treated with Dietary Fats] affects triglyceride metabolic process] which results in increased abundance of Triglycerides], in Liver (PMID 36999408)
- INS1 protein inhibits the reaction [[Streptozocin affects triglyceride metabolic process] which results in increased abundance of Triglycerides], in Blood (PMID 29682576)
- mangiferin inhibits the reaction [[Streptozocin affects triglyceride metabolic process] which results in increased abundance of Triglycerides], in Plasma (PMID 37044004)
- Metformin inhibits the reaction [[[Streptozocin co-treated with Coconut Oil co-treated with Cholesterol] affects triglyceride metabolic process] which results in increased abundance of Triglycerides], in Plasma (PMID 31877369)
- Metformin inhibits the reaction [[[Streptozocin co-treated with Dietary Fats] affects triglyceride metabolic process] which results in increased abundance of Triglycerides], in Plasma (PMID 36999408)
- Metformin inhibits the reaction [[[Streptozocin co-treated with Dietary Fats] affects triglyceride metabolic process] which results in increased abundance of Triglycerides], in Liver (PMID 36999408)
- Metformin inhibits the reaction [[[Streptozocin co-treated with Dietary Fats] affects triglyceride metabolic process] which results in increased abundance of Triglycerides], in Blood (PMID 33021114)
- myrtenol inhibits the reaction [[Streptozocin affects triglyceride metabolic process] which results in increased abundance of Triglycerides], in Serum (PMID 34477272)
- nerolidol inhibits the reaction [[[Dietary Fats co-treated with Streptozocin] affects triglyceride metabolic process] which results in increased abundance of Triglycerides], in Serum (PMID 36169646)
- nuciferine inhibits the reaction [[Streptozocin affects triglyceride metabolic process] which results in increased abundance of Triglycerides], in Plasma (PMID 33817209)
- nuciferine inhibits the reaction [[Streptozocin affects triglyceride metabolic process] which results in increased abundance of Triglycerides], in Liver (PMID 33817209)
- Pioglitazone inhibits the reaction [[Streptozocin affects triglyceride metabolic process] which results in increased abundance of Triglycerides], in Plasma (PMID 37044004)
- Plant Extracts inhibits the reaction [[[Streptozocin co-treated with Coconut Oil co-treated with Cholesterol] affects triglyceride metabolic process] which results in increased abundance of Triglycerides], in Plasma (PMID 31877369)
- Quercetin inhibits the reaction [[[Streptozocin co-treated with Dietary Fats] affects triglyceride metabolic process] which results in increased abundance of Triglycerides], in Blood (PMID 33021114)
- Quercetin inhibits the reaction [[[Streptozocin co-treated with Niacinamide] affects triglyceride metabolic process] which results in increased abundance of Triglycerides], in Serum (PMID 37566541)
- Streptozocin affects triglyceride metabolic process, in Serum (PMID 33639173, 34477272, 36627075)
- Streptozocin affects triglyceride metabolic process, in Kidney (PMID 33639173)
- Streptozocin affects triglyceride metabolic process, in Blood (PMID 29682576)
- Streptozocin affects triglyceride metabolic process, in Liver (PMID 33817209)
- Streptozocin affects triglyceride metabolic process, in Plasma (PMID 33817209, 35305976, 37044004)
- Streptozocin affects triglyceride metabolic process, in Aorta (PMID 35305976)
- [Streptozocin affects triglyceride metabolic process] which results in increased abundance of Triglycerides, in Serum (PMID 33639173, 34477272, 36627075)
- [Streptozocin affects triglyceride metabolic process] which results in increased abundance of Triglycerides, in Kidney (PMID 33639173)
- [Streptozocin affects triglyceride metabolic process] which results in increased abundance of Triglycerides, in Blood (PMID 29682576)
- [Streptozocin affects triglyceride metabolic process] which results in increased abundance of Triglycerides, in Plasma (PMID 33817209, 35305976, 37044004)
- [Streptozocin affects triglyceride metabolic process] which results in increased abundance of Triglycerides, in Aorta (PMID 35305976)
- [Streptozocin affects triglyceride metabolic process] which results in increased abundance of Triglycerides, in Liver (PMID 33817209)
- [Streptozocin co-treated with Coconut Oil co-treated with Cholesterol] affects triglyceride metabolic process, in Plasma (PMID 31877369)
- [[Streptozocin co-treated with Coconut Oil co-treated with Cholesterol] affects triglyceride metabolic process] which results in increased abundance of Triglycerides, in Plasma (PMID 31877369)
- [Streptozocin co-treated with Dietary Fats] affects triglyceride metabolic process, in Liver (PMID 36999408)
- [Streptozocin co-treated with Dietary Fats] affects triglyceride metabolic process, in Serum (PMID 37054934)
- [Streptozocin co-treated with Dietary Fats] affects triglyceride metabolic process, in Plasma (PMID 36999408)
- [Streptozocin co-treated with Dietary Fats] affects triglyceride metabolic process, in Blood (PMID 33021114)
- [[Streptozocin co-treated with Dietary Fats] affects triglyceride metabolic process] which results in increased abundance of Triglycerides, in Liver (PMID 36999408)
- [[Streptozocin co-treated with Dietary Fats] affects triglyceride metabolic process] which results in increased abundance of Triglycerides, in Serum (PMID 37054934)
- [[Streptozocin co-treated with Dietary Fats] affects triglyceride metabolic process] which results in increased abundance of Triglycerides, in Plasma (PMID 36999408)
- [[Streptozocin co-treated with Dietary Fats] affects triglyceride metabolic process] which results in increased abundance of Triglycerides, in Blood (PMID 33021114)
- [Streptozocin co-treated with Fructose] affects triglyceride metabolic process, in Plasma (PMID 34656705)
- [Streptozocin co-treated with Fructose] affects triglyceride metabolic process, in Hypothalamus (PMID 34656705)
- [Streptozocin co-treated with Fructose] affects triglyceride metabolic process, in Ovary (PMID 34656705)
- [Streptozocin co-treated with Fructose] affects triglyceride metabolic process, in Pituitary Gland (PMID 34656705)
- [[Streptozocin co-treated with Fructose] affects triglyceride metabolic process] which results in increased abundance of Triglycerides, in Plasma (PMID 34656705)
- [[Streptozocin co-treated with Fructose] affects triglyceride metabolic process] which results in increased abundance of Triglycerides, in Hypothalamus (PMID 34656705)
- [[Streptozocin co-treated with Fructose] affects triglyceride metabolic process] which results in increased abundance of Triglycerides, in Pituitary Gland (PMID 34656705)
- [[Streptozocin co-treated with Fructose] affects triglyceride metabolic process] which results in increased abundance of Triglycerides, in Ovary (PMID 34656705)
- [Streptozocin co-treated with Niacinamide] affects triglyceride metabolic process, in Serum (PMID 37566541)
- [[Streptozocin co-treated with Niacinamide] affects triglyceride metabolic process] which results in increased abundance of Triglycerides, in Serum (PMID 37566541)
- Tribulus extract inhibits the reaction [[Streptozocin affects triglyceride metabolic process] which results in increased abundance of Triglycerides], in Serum (PMID 36627075)
- anthranilic acid analog inhibits the reaction [Streptozocin results in decreased type B pancreatic cell proliferation], in Pancreas (PMID 28625491)
- Streptozocin results in decreased type B pancreatic cell proliferation, in Pancreas (PMID 28625491)
- Streptozocin affects unsaturated fatty acid biosynthetic process, in Intestines (PMID 31009641)
- [Streptozocin affects unsaturated fatty acid biosynthetic process] which results in decreased abundance of Arachidonic Acid, in Intestines (PMID 31009641)
- [Streptozocin affects unsaturated fatty acid biosynthetic process] which results in decreased abundance of Linoleic Acid, in Intestines (PMID 31009641)
- Zinc inhibits the reaction [[Streptozocin affects unsaturated fatty acid biosynthetic process] which results in decreased abundance of Arachidonic Acid], in Intestines (PMID 31009641)
- Zinc inhibits the reaction [[Streptozocin affects unsaturated fatty acid biosynthetic process] which results in decreased abundance of Linoleic Acid], in Intestines (PMID 31009641)
- bisacurone inhibits the reaction [[[Dietary Sugars co-treated with Dietary Fats co-treated with Streptozocin] affects urate biosynthetic process] which results in increased abundance of Uric Acid], in Serum (PMID 36510688)
- [Dietary Sugars co-treated with Dietary Fats co-treated with Streptozocin] affects urate biosynthetic process, in Serum (PMID 36510688)
- [[Dietary Sugars co-treated with Dietary Fats co-treated with Streptozocin] affects urate biosynthetic process] which results in increased abundance of Uric Acid, in Serum (PMID 36510688)
- Glyburide inhibits the reaction [[[Dietary Sugars co-treated with Dietary Fats co-treated with Streptozocin] affects urate biosynthetic process] which results in increased abundance of Uric Acid], in Serum (PMID 36510688)
- Resveratrol inhibits the reaction [Streptozocin results in decreased urate metabolic process], in Blood (PMID 22733486, 24413998)
- Resveratrol inhibits the reaction [[Streptozocin results in decreased urate metabolic process] which results in increased abundance of Urea], in Blood (PMID 24413998)
- Resveratrol inhibits the reaction [[Streptozocin results in decreased urate metabolic process] which results in increased abundance of Urea], in Serum (PMID 22733486)
- Streptozocin results in decreased urate metabolic process, in Blood (PMID 22733486, 24413998)
- [Streptozocin results in decreased urate metabolic process] which results in increased abundance of Urea, in Blood (PMID 24413998)
- [Streptozocin results in decreased urate metabolic process] which results in increased abundance of Urea, in Serum (PMID 22733486)
- allyl isothiocyanate inhibits the reaction [Streptozocin promotes the reaction [Dietary Fats results in increased urea cycle]], in Serum (PMID 30927557)
- [Dietary Fats co-treated with Streptozocin] results in increased urea cycle, in Serum (PMID 29614383)
- Metformin inhibits the reaction [[Dietary Fats co-treated with Streptozocin] results in increased urea cycle], in Serum (PMID 29614383)
- Plant Extracts inhibits the reaction [[Dietary Fats co-treated with Streptozocin] results in increased urea cycle], in Serum (PMID 29614383)
- Streptozocin promotes the reaction [Dietary Fats results in increased urea cycle], in Serum (PMID 30927557)
- bisacurone inhibits the reaction [[[Dietary Sugars co-treated with Dietary Fats co-treated with Streptozocin] affects urea metabolic process] which results in increased abundance of Urea], in Serum (PMID 36510688)
- dapagliflozin inhibits the reaction [[[Dietary Fats co-treated with Streptozocin] affects urea metabolic process] which results in increased abundance of Urea], in Serum (PMID 34391751)
- [Dietary Fats co-treated with Streptozocin] affects urea metabolic process, in Serum (PMID 34391751)
- [[Dietary Fats co-treated with Streptozocin] affects urea metabolic process] which results in increased abundance of Urea, in Serum (PMID 34391751)
- [Dietary Sugars co-treated with Dietary Fats co-treated with Streptozocin] affects urea metabolic process, in Serum (PMID 36510688)
- [[Dietary Sugars co-treated with Dietary Fats co-treated with Streptozocin] affects urea metabolic process] which results in increased abundance of Urea, in Serum (PMID 36510688)
- [Ellagic Acid co-treated with sinapinic acid] inhibits the reaction [[Streptozocin affects urea metabolic process] which results in increased abundance of Urea], in Serum (PMID 34661493)
- Ellagic Acid inhibits the reaction [[Streptozocin affects urea metabolic process] which results in increased abundance of Urea], in Serum (PMID 34661493)
- Glyburide inhibits the reaction [[[Dietary Sugars co-treated with Dietary Fats co-treated with Streptozocin] affects urea metabolic process] which results in increased abundance of Urea], in Serum (PMID 36510688)
- hesperetin inhibits the reaction [[[Streptozocin co-treated with Dietary Fats] affects urea metabolic process] which results in increased abundance of Urea], in Serum (PMID 34922902)
- Plant Extracts inhibits the reaction [[[Streptozocin co-treated with Dietary Fats] affects urea metabolic process] which results in increased abundance of Urea], in Serum (PMID 34922902)
- Quercetin inhibits the reaction [[[Streptozocin co-treated with Dietary Fats] affects urea metabolic process] which results in increased abundance of Urea], in Serum (PMID 34922902)
- Rosiglitazone inhibits the reaction [[[Streptozocin co-treated with Dietary Fats] affects urea metabolic process] which results in increased abundance of Urea], in Serum (PMID 29441829)
- sinapinic acid inhibits the reaction [[Streptozocin affects urea metabolic process] which results in increased abundance of Urea], in Serum (PMID 34661493)
- Streptozocin affects urea metabolic process, in Blood (PMID 30847815)
- Streptozocin affects urea metabolic process, in Serum (PMID 34661493)
- [Streptozocin affects urea metabolic process] which results in increased abundance of Urea, in Blood (PMID 30847815)
- [Streptozocin affects urea metabolic process] which results in increased abundance of Urea, in Serum (PMID 34661493)
- [Streptozocin co-treated with Dietary Fats] affects urea metabolic process, in Serum (PMID 29441829, 34922902)
- [[Streptozocin co-treated with Dietary Fats] affects urea metabolic process] which results in increased abundance of Urea, in Serum (PMID 29441829, 34922902)
- [Streptozocin co-treated with Tobacco Smoke Pollution] results in increased uterine gland development, in Uterus (PMID 30421503)
- nuciferine inhibits the reaction [Streptozocin results in increased vacuole organization], in Liver (PMID 33817209)
- Streptozocin results in increased vacuole organization, in Pancreas, Islets of Langerhans (PMID 38084638)
- Streptozocin results in increased vacuole organization, in Liver (PMID 33817209)
- Amlodipine inhibits the reaction [Streptozocin results in increased vasoconstriction], in Kidney (PMID 19673932)
- [Streptozocin co-treated with Dronabinol] inhibits the reaction [Nitroprusside results in increased vasoconstriction], in Aorta, Thoracic (PMID 29181404)
- [Streptozocin co-treated with Dronabinol] inhibits the reaction [Norepinephrine results in increased vasoconstriction], in Aorta, Thoracic (PMID 29181404)
- Streptozocin inhibits the reaction [[Norepinephrine co-treated with Calcium] results in increased vasoconstriction], in Aorta (PMID 11240445)
- [Streptozocin results in decreased uptake of Calcium] which results in decreased vasoconstriction, in Aorta (PMID 11240445)
- Streptozocin results in increased vasoconstriction, in Kidney (PMID 19673932)
- Dronabinol inhibits the reaction [Streptozocin inhibits the reaction [Nitroprusside results in increased vasodilation]], in Mesenteric Arteries (PMID 29181404)
- [Sodium co-treated with Streptozocin] inhibits the reaction [Acetylcholine promotes the reaction [endothelium-dependent hyperpolarization factor results in increased vasodilation]], in Mesenteric Arteries (PMID 17675792)
- Streptozocin inhibits the reaction [Acetylcholine results in increased vasodilation], in Aorta, Thoracic (PMID 29181404)
- Streptozocin inhibits the reaction [Nitroprusside results in increased vasodilation], in Mesenteric Arteries (PMID 29181404)
- Calcitriol inhibits the reaction [Streptozocin affects vitamin D3 metabolic process], in Testis (PMID 29953732)
- Calcitriol inhibits the reaction [[Streptozocin affects vitamin D3 metabolic process] which results in decreased abundance of Calcitriol], in Testis (PMID 29953732)
- Streptozocin affects vitamin D3 metabolic process, in Testis (PMID 29953732)
- [Streptozocin affects vitamin D3 metabolic process] which results in decreased abundance of Calcitriol, in Testis (PMID 29953732)
- caryophyllene inhibits the reaction [Streptozocin results in decreased vitamin E biosynthetic process], in Pancreas (PMID 26748309)
- Glyburide inhibits the reaction [Streptozocin results in decreased vitamin E biosynthetic process], in Pancreas (PMID 26748309)
- Glyburide inhibits the reaction [Streptozocin results in decreased vitamin E biosynthetic process], in Liver (PMID 30817903)
- Glyburide inhibits the reaction [Streptozocin results in decreased vitamin E biosynthetic process], in Kidney (PMID 30817903)
- Glyburide inhibits the reaction [Streptozocin results in decreased vitamin E biosynthetic process], in Plasma (PMID 30817903)
- isoquercitrin inhibits the reaction [Streptozocin results in decreased vitamin E biosynthetic process], in Liver (PMID 30817903)
- isoquercitrin inhibits the reaction [Streptozocin results in decreased vitamin E biosynthetic process], in Kidney (PMID 30817903)
- isoquercitrin inhibits the reaction [Streptozocin results in decreased vitamin E biosynthetic process], in Plasma (PMID 30817903)
- Streptozocin results in decreased vitamin E biosynthetic process, in Pancreas (PMID 26748309)
- Streptozocin results in decreased vitamin E biosynthetic process, in Liver (PMID 30817903)
- Streptozocin results in decreased vitamin E biosynthetic process, in Kidney (PMID 30817903)
- Streptozocin results in decreased vitamin E biosynthetic process, in Plasma (PMID 30817903)
- Streptozocin results in increased vitamin E biosynthetic process, in Cerebral Cortex, Mitochondria (PMID 22940631)
- 2-hydroxy-4-methoxy benzoic acid inhibits the reaction [Streptozocin affects vitamin E metabolic process], in Plasma (PMID 23716880)
- 2-hydroxy-4-methoxy benzoic acid inhibits the reaction [[Streptozocin affects vitamin E metabolic process] which results in increased abundance of Vitamin E], in Plasma (PMID 23716880)
- asiatic acid inhibits the reaction [[Streptozocin affects vitamin E metabolic process] which results in decreased abundance of Vitamin E], in Plasma (PMID 26286522)
- Glyburide inhibits the reaction [Streptozocin affects vitamin E metabolic process], in Plasma (PMID 23716880)
- Glyburide inhibits the reaction [[Streptozocin affects vitamin E metabolic process] which results in decreased abundance of Vitamin E], in Plasma (PMID 26286522, 33724628)
- Glyburide inhibits the reaction [[Streptozocin affects vitamin E metabolic process] which results in increased abundance of Vitamin E], in Plasma (PMID 23716880)
- piperlongumine inhibits the reaction [[Streptozocin affects vitamin E metabolic process] which results in decreased abundance of Vitamin E], in Plasma (PMID 33724628)
- Streptozocin affects vitamin E metabolic process, in Plasma (PMID 23716880, 26286522, 33724628)
- [Streptozocin affects vitamin E metabolic process] which results in decreased abundance of Vitamin E, in Plasma (PMID 26286522, 33724628)
- [Streptozocin affects vitamin E metabolic process] which results in increased abundance of Vitamin E, in Plasma (PMID 23716880)
- Streptozocin affects zinc ion homeostasis, in Serum (PMID 32233808)
- [Streptozocin affects zinc ion homeostasis] which results in decreased abundance of Zinc, in Serum (PMID 32233808)
- [Zinc co-treated with Selenium] inhibits the reaction [[Streptozocin affects zinc ion homeostasis] which results in decreased abundance of Zinc], in Serum (PMID 32233808)
